4'-methoxyviridicatin (cpd34876) in ModelSEED biochemistry

formula C16H12NO3, charge -1, mass 266.276; SMILES COc1ccc(-c2c([O-])c(=O)[nH]c3ccccc23)cc1; InChIKey MRADUAZPSIKGLX-UHFFFAOYSA-M

Synonyms: 3-hydroxy-4-(4-methoxyphenyl)-1H-quinolin-2-one

MetaCyc CPD-18302

Formed in:
- (-)-4'-methoxycyclopenin <=> H+ + methyl isocyanate + 4'-methoxyviridicatin (rxn46589)
Consumed in:
- 2 NADPH + O2 + 3 H+ + 4'-methoxyviridicatin => H2O + 2 NADP + yaequinolone A2 (rxn59102)